Ortholog: two-component system, probable response regulator PhcQ
KEGG ortholog K19623
Symbol: phcQ

Functional classification
  KEGG Orthology (KO) > Brite Hierarchies > Protein families: signaling and cellular processes > Two-component system
  Two-component system > Other families > PhcS-PhcRQ

Cross-references
  COG: COG0784
  GO: 0000156

References
  Clough SJ et al. A two-component system in Ralstonia (Pseudomonas) solanacearum modulates production of PhcA-regulated virulence factors in response to 3-hydroxypalmitic acid methyl ester. J Bacteriol 179:3639-48 (1997) PMID:9171411
  Genin S and Denny TP. Pathogenomics of the Ralstonia solanacearum species complex. Annu Rev Phytopathol 50:67-89 (2012) doi:10.1146/annurev-phyto-081211-173000
